Regulon: FruR regulon
Species: Psychromonas ingrahamii 37
Database: RegPrecise 3
Biological process: Fructose utilization
Effector: Fructose-1-phosphate; Fructose-1,6-diphosphate
Regulator family: LacI
Regulator locus tag: Ping_3550
Regulog: FruR - Psychromonadaceae/Aeromonadales
Regulator type: Transcription factor
Regulation mode: repressor
Size: 4 genes in 2 operons
Method: comparative genomics reconstruction; positions are relative to the first gene's start codon

Regulated operons:
- fruR. Sites: GCTGAACCGATTCAGT at -131 (score 5.1); GCTGAACCGTTTCAGC at -109 (score 5.1). Genes: fruR (Ping_3550): Fructose operon transcriptional regulator FruR, LacI family.
- fruB-fruK-fruA. Sites: GCTGAAACGGTTCAGC at -222 (score 5.1); ACTGAATCGGTTCAGC at -200 (score 4.8). Genes: fruB (Ping_3551): Fructose-specific phosphocarrier protein HPr (EC 2.7.1.69) / PTS system, fructose-specific IIA component (EC 2.7.1.69); fruK (Ping_3552): 1-phosphofructokinase (EC 2.7.1.56); fruA (Ping_3553): PTS system, fructose-specific IIB component (EC 2.7.1.69) / PTS system, fructose-specific IIC component (EC 2.7.1.69).
